Relations between molecules in a Homo sapiens pathway from PANTHER.
The pairs below are inferred automatically from reactions and complexes. Any citations are for those, not for the pair itself.

ASS1 catalyses a step that precedes the step catalysed by ASL [PMID 518841, 2263616, 6766737, 6784763, 9256435, 17496144 and 3 more].
CAD catalyses a step that precedes the step catalysed by NAGS [PMID 19472, 7126172]; OTC [PMID 19472, 893420, 3782067].
CPS1 catalyses a step that precedes the step catalysed by NAGS; OTC [PMID 893420, 3782067, 6249820, 6372096, 7248316, 10347186 and 3 more].
OTC catalyses a step that precedes the step catalysed by ASS1 [PMID 518841, 893420, 3782067, 6766737].
Each of acetyl-CoA, glutamate(2-) is consumed under control of NAGS.
(N(omega)-L-arginino)succinic acid is consumed under control of ASL.
Each of L-citrulline, aspartate(2-) is consumed under control of ASS1.
hydrogencarbonate is consumed under control of CAD [PMID 19472, 4684686, 8619816]; CPS1 [PMID 6249820, 7248316, 10347186, 12853138].
ornithine is consumed under control of OTC [PMID 6372096, 12538786].
glutamine is consumed under control of CAD, CPS1.
carbamoyl phosphate(2-) is consumed under control of OTC [PMID 893420, 3782067, 6372096, 11237854, 12538786].
acetyl-CoA is used to produce coenzyme A.
(N(omega)-L-arginino)succinic acid is used to produce arginine, fumarate(2-).
Each of L-citrulline, aspartate(2-) is used to produce (N(omega)-L-arginino)succinic acid, adenosine 5'-monophosphate.
N(2)-acetyl-L-ornithine is used to produce acetate, ornithine [PMID 2006156].
hydrogencarbonate is used to produce glutamate(2-); carbamoyl phosphate(2-) [PMID 4684686, 6249820, 8619816, 10347186, 12853138].
Each of ornithine, carbamoyl phosphate(2-) is used to produce L-citrulline [PMID 6372096, 12538786].
glutamine is used to produce carbamoyl phosphate(2-), glutamate(2-).
glutamate(2-) is used to produce 2-oxoglutarate(2-), N(2)-acetyl-L-ornithine, coenzyme A.
ASL controls production of arginine; fumarate(2-) [PMID 2263616, 3463959, 6784763, 9256435, 11747432, 12408190].
ASS1 controls production of (N(omega)-L-arginino)succinic acid, adenosine 5'-monophosphate.
CAD controls production of glutamate(2-); carbamoyl phosphate(2-) [PMID 19472, 2565865, 4684686, 8619816].
CPS1 controls production of glutamate(2-); carbamoyl phosphate(2-) [PMID 6249820, 7248316, 10347186, 12853138].
NAGS controls production of coenzyme A.
OTC controls production of L-citrulline [PMID 6372096, 12538786].
acetyl-CoA reacts with glutamate(2-).
L-citrulline reacts with aspartate(2-).
hydrogencarbonate reacts with glutamine.
ornithine reacts with carbamoyl phosphate(2-) [PMID 6372096, 12538786].

Genes (6): ASL, ASS1, CAD, CPS1, NAGS, OTC
Small molecules (16): (N(omega)-L-arginino)succinic acid; 2-oxoglutarate(2-); L-citrulline; N(2)-acetyl-L-ornithine; acetate; acetyl-CoA; adenosine 5'-monophosphate; arginine; aspartate(2-); carbamoyl phosphate(2-); coenzyme A; fumarate(2-); glutamate(2-); glutamine; hydrogencarbonate; ornithine

Pathway: Arginine biosynthesis